Organism: Homo sapiens

Regulation collected from pathway and interaction resources:
- ATM (Serine-protein kinase ATM) acts on [this gene product] [SPIKE; PMID 17525332]
- AR (Androgen receptor) regulates transcription of [this gene product] [DoRothEA-reviews, DoRothEA confidence A; PMID 17721441]

Intercellular roles and location: ecm, intracellular

Target: GNL1
Identifier: P36915
Protein name: Guanine nucleotide-binding protein-like 1